Pathway: UDP-N-acetyl-alpha-D-glucosamine biosynthesis
Organism: Tolumonas auensis (strain DSM 9187 / NBRC 110442 / TA 4)

Class: Nucleotide-sugar biosynthesis

Sub-pathway: N-acetyl-alpha-D-glucosamine 1-phosphate from alpha-D-glucosamine 6-phosphate (route II)
Step 2 of 2: Bifunctional protein GlmU, gene glmU (Tola_0300), UniProt C4L8R0, EC 2.7.7.23, 2.3.1.157
  alpha-D-glucosamine 1-phosphate + acetyl-CoA = N-acetyl-alpha-D-glucosamine 1-phosphate + CoA + H(+) [RHEA:13725]
  N-acetyl-alpha-D-glucosamine 1-phosphate + UTP + H(+) = UDP-N-acetyl-alpha-D-glucosamine + diphosphate [RHEA:13509]
  Cofactors: Mg(2+)
  Location: Cytoplasm
  Function: Catalyzes the last two sequential reactions in the de novo biosynthetic pathway for UDP-N-acetylglucosamine (UDP-GlcNAc). The C-terminal domain catalyzes the transfer of acetyl group from acetyl coenzyme A to glucosamine-1-phosphate (GlcN-1-P) to produce N-acetylglucosamine-1-phosphate (GlcNAc-1-P), which is converted into UDP-GlcNAc by the transfer of uridine 5-monophosphate (from uridine 5-triphosphate), a reaction catalyzed by the N-terminal domain.
  Evidence for the pathway: by sequence model

Sub-pathway: UDP-N-acetyl-alpha-D-glucosamine from N-acetyl-alpha-D-glucosamine 1-phosphate
Step 1 of 1: Bifunctional protein GlmU, gene glmU (Tola_0300), UniProt C4L8R0, EC 2.7.7.23, 2.3.1.157
  alpha-D-glucosamine 1-phosphate + acetyl-CoA = N-acetyl-alpha-D-glucosamine 1-phosphate + CoA + H(+) [RHEA:13725]
  N-acetyl-alpha-D-glucosamine 1-phosphate + UTP + H(+) = UDP-N-acetyl-alpha-D-glucosamine + diphosphate [RHEA:13509]
  Cofactors: Mg(2+)
  Location: Cytoplasm
  Function: Catalyzes the last two sequential reactions in the de novo biosynthetic pathway for UDP-N-acetylglucosamine (UDP-GlcNAc). The C-terminal domain catalyzes the transfer of acetyl group from acetyl coenzyme A to glucosamine-1-phosphate (GlcN-1-P) to produce N-acetylglucosamine-1-phosphate (GlcNAc-1-P), which is converted into UDP-GlcNAc by the transfer of uridine 5-monophosphate (from uridine 5-triphosphate), a reaction catalyzed by the N-terminal domain.
  Evidence for the pathway: by sequence model
